UDP-N-acetylglucosamine 2-epimerase (wecB, UniProt P27828)

Organism: Escherichia coli K-12
EC: 5.1.3.14
Copies in the complex: 2

Reactions catalysed:
Uridine diphosphate-N-acetylglucosamine <=> UDP-N-acetyl-D-mannosamine

Function:
Involved in UDP-N-acetylglucosamine 2-epimerase activity. Catalyzes the reversible epimerization at C-2 of UDP-N- acetylglucosamine (UDP-GlcNAc) and thereby provides bacteria with UDP-N-acetylmannosamine (UDP-ManNAc), the activated donor of ManNAc residues. Also involved in bacteriophage N4 adsorption.